GPANK1: innate immunity interactions
Curated in InnateDB. Organism: Homo sapiens.

- APP interacts with GPANK1 (physical association). protein array, PMID 21832049
- TRIM23 interacts with GPANK1 (physical association). two hybrid, PMID 25416956